# Isocitrate dehydrogenase kinase/phosphatase (aceK, b4016, UniProt P11071); also called IDH kinase/phosphatase, IDHK/P

Organism: Escherichia coli K-12 MG1655
EC: 2.7.11.5, 3.1.3.-
Location: Cytoplasm
General function: Involved in [isocitrate dehydrogenase (NADP+)] kinase activity
Specific function: Bifunctional enzyme which can phosphorylate or dephosphorylate isocitrate dehydrogenase (IDH) on a specific serine residue. This is a regulatory mechanism which enables bacteria to bypass the Krebs cycle via the glyoxylate shunt in response to the source of carbon. When bacteria are grown on glucose, IDH is fully active and unphosphorylated, but when grown on acetate or ethanol, the activity of IDH declines drastically concomitant with its phosphorylation

## Reactions
Adenosine triphosphate + [Isocitrate dehydrogenase (NADP+)] <=> ADP + [Isocitrate dehydrogenase (NADP+)] phosphate
Adenosine triphosphate + [isocitrate dehydrogenase (NADP(+))] => ADP + [isocitrate dehydrogenase (NADP(+))] phosphate

## Metabolites
Adenosine triphosphate; ADP

## Gene Ontology
Component: cell part; cytoplasm; intracellular part
Function: catalytic activity; hydrolase activity; hydrolase activity, acting on ester bonds; kinase activity; phosphatase activity; phosphoric ester hydrolase activity; protein kinase activity; transferase activity; transferase activity, transferring phosphorus-containing groups; [isocitrate dehydrogenase (NADP+)] kinase activity
Process: alcohol metabolic process; glucose metabolic process; hexose metabolic process; metabolic process; monosaccharide metabolic process; small molecule metabolic process

## References
PMID 8265357, PMID 9278503, PMID 2826408, PMID 1995429, PMID 16738553, PMID 2836370, PMID 2557093, PMID 3049537, PMID 11258918